MTCL2: pathway-derived functional interactions
Reactome functional interaction network. Organism: Homo sapiens.

- MTCL2 is acted on by [expression control] CTCF.